Reaction: NADH + D-erythronate + 2 H(+) = D-erythrose + NAD(+) + H2O
Mass and charge balanced.
Compounds:
- NADH (MNXM10; chebi:57945), C21H27N7O14P2, charge -2, SMILES NC(=O)C1=CN([C@@H]2O[C@H](COP(=O)([O-])OP(=O)([O-])OC[C@H]3O[C@@H](N4C=NC5=C4N=CN=C5N)[C@H](O)[C@@H]3O)[C@@H](O)[C@H]2O)C=CC1
- D-erythronate (MNXM164710; chebi:136591), C4H7O5, charge -1, SMILES O=C([O-])[C@H](O)[C@H](O)CO
- H(+) (MNXM1; mnx:PROTON), H, charge 1, SMILES [H+]
- D-erythrose (MNXM737002; chebi:27904), C4H8O4, charge 0, SMILES O=C[C@H](O)[C@H](O)CO
- NAD(+) (MNXM8; chebi:57540), C21H26N7O14P2, charge -1, SMILES NC(=O)C1=CC=C[N+]([C@@H]2O[C@H](COP(=O)([O-])OP(=O)([O-])OC[C@H]3O[C@@H](N4C=NC5=C4N=CN=C5N)[C@H](O)[C@@H]3O)[C@@H](O)[C@H]2O)=C1
- H2O (WATER; mnx:WATER), H2O, charge 0, SMILES [H]O[H]

The same reaction in each source database:
- SABIO-RK: NAD+ + H2O + D-Erythrose = NADH + H+ + D-Erythronic acid

Names: erythrose-4-phosphate dehydrogenase
EC numbers: 1.2.1.72 (erythrose-4-phosphate dehydrogenase)
Source identifiers: SABIO-RK 11955
MetaNetX MNXR130948
